Lactb: innate immunity interactions
Curated in InnateDB. Organism: Mus musculus.

Cd40 interacts with Lactb (physical association). anti bait coimmunoprecipitation, T cell, spleen, PMID 22685601